Lomustine Drug Metabolism Action Pathway (SMP0143625)

Organism: Homo sapiens
Category: Metabolite Pathway / Drug Action

Compounds and other labels in the diagram
Lomustine